Organism: Escherichia coli
Category: Protein Pathway / Gene Regulatory; Cellular Response

Description:
The DNA replication (dnaTC) operon is a bicistronic operon consisting of dnaC and dnaT. This operon is regulated by a rho-independent terminator. The product of dnaC and dnaT are respectively primosomal protein 1 and DNA replication protein DnaC. DnaT is also responsible for inducting replication of stable DNA during SOS response.

Steps:
1. RNA polymerase sigma 70 (rpoC, rpoB, rpoA, rpoD) => RNA polymerase sigma 70 (rpoC, rpoB, rpoA, rpoD) (the change is not specified)
2. RNA polymerase sigma 70 (rpoC, rpoB, rpoA, rpoD) => Promoter + RNA polymerase sigma 70 (rpoC, rpoB, rpoA, rpoD)

Proteins:
DNA-directed RNA polymerase subunit beta (rpoB, P0A8V2); DNA-directed RNA polymerase subunit beta' (rpoC, P0A8T7); RNA polymerase, sigma 70 (sigma D) factor (rpoD, P00579); DNA-directed RNA polymerase subunit alpha (rpoA, P0A7Z4)

References:
PMID 3006041, PMID 2844800, PMID 6266829, PMID 8265357, PMID 9278503, PMID 6379605, PMID 2235479, PMID 323055, PMID 6287430, PMID 6278450, PMID 6269063, PMID 16738553

Pathway: Operon: DNA Replication (dnaTC) (SMP0002289, PW002357)